# C1c-C2b:O1a-*:C1b+C1c-C1b+C2c; C1c-C2c:*-*:C1a+C1c+C5a-C1a+C2b+C5a
KEGG reaction class RC01217 (atom-type changes at the reaction centre, the different atoms and the matched atoms)

## Substrate-product pairs
trans-2-Methyl-5-isopropylhexa-2,5-dienoyl-CoA / 3-Hydroxy-2,6-dimethyl-5-methylene-heptanoyl-CoA
(24E)-3alpha,7alpha-Dihydroxy-5beta-cholest-24-enoyl-CoA / (24R,25R)-3alpha,7alpha,24-Trihydroxy-5beta-cholestanoyl-CoA
(24E)-3alpha,7alpha,12alpha-Trihydroxy-5beta-cholest-24-enoyl-CoA / (24R,25R)-3alpha,7alpha,12alpha,24-Tetrahydroxy-5beta-cholestanoyl-CoA
cis-2-Methyl-5-isopropylhexa-2,5-dienoyl-CoA / 3-Hydroxy-2,6-dimethyl-5-methylene-heptanoyl-CoA

## Reactions
trans-2-Methyl-5-isopropylhexa-2,5-dienoyl-CoA + H2O <=> 3-Hydroxy-2,6-dimethyl-5-methylene-heptanoyl-CoA (R06412)
(24E)-3alpha,7alpha-Dihydroxy-5beta-cholest-24-enoyl-CoA + H2O <=> (24R,25R)-3alpha,7alpha,24-Trihydroxy-5beta-cholestanoyl-CoA (R04809)
(24R,25R)-3alpha,7alpha,12alpha,24-Tetrahydroxy-5beta-cholestanoyl-CoA <=> (24E)-3alpha,7alpha,12alpha-Trihydroxy-5beta-cholest-24-enoyl-CoA + H2O (R04813)
cis-2-Methyl-5-isopropylhexa-2,5-dienoyl-CoA + H2O <=> 3-Hydroxy-2,6-dimethyl-5-methylene-heptanoyl-CoA (R06411)

## Pathways
Primary bile acid biosynthesis (rn00120)
Pinene, camphor and geraniol degradation (rn00907)
Steroid degradation (rn00984)
Metabolic pathways (rn01100)
Microbial metabolism in diverse environments (rn01120)

## Orthologs
enoyl-CoA hydratase [EC:4.2.1.17] (K01692)
3-hydroxyacyl-CoA dehydrogenase / enoyl-CoA hydratase / 3-hydroxybutyryl-CoA epimerase [EC:1.1.1.35 4.2.1.17 5.1.2.3] (K01782)
3-hydroxyacyl-CoA dehydrogenase / enoyl-CoA hydratase / 3-hydroxybutyryl-CoA epimerase / enoyl-CoA isomerase [EC:1.1.1.35 4.2.1.17 5.1.2.3 5.3.3.8] (K01825)
(3R)-3-hydroxyacyl-CoA dehydrogenase / 3a,7a,12a-trihydroxy-5b-cholest-24-enoyl-CoA hydratase / enoyl-CoA hydratase 2 [EC:1.1.1.- 4.2.1.107 4.2.1.119] (K12405)
